eIF4A subunits complex (eIF4A subunits complex [cytosol])
Signalling relations curated in SPIKE. Organism: Homo sapiens.
Generated from Reactome eIF4A_subunits_complex__cytosol_1

- Complex with members: EIF4A1, EIF4A2